MNXR207013: reaction in the MetaNetX namespace

Reaction: 4-Piperidinol, 1-hydroxy-2,2,6,6-tetramethyl- [side 1] = 4-Piperidinol, 1-hydroxy-2,2,6,6-tetramethyl- [side 2]
Mass and charge balanced. Transport between compartments.

The same reaction in each source database:
- VMH TPNOHte: Tempol Hydroxylamine [cytosol] => Tempol Hydroxylamine [extracellular]
- VMH TPNOHtepp: Tempol Hydroxylamine [cytosol] => Tempol Hydroxylamine [periplasm]
- VMH TPNOHtex: Tempol Hydroxylamine [extracellular] => Tempol Hydroxylamine [periplasm]
